MNXR120983: reaction in the MetaNetX namespace

Reaction: (2R,4E)-2-amino-5-({[(2S,3R)-2-hydroxy-3-(1H-indol-3-yl)butanamido]methanimidoyl}amino)pent-4-enoate + H(+) = indolmycin B + NH4(+)
Mass and charge balanced.
Compounds:
- (2R,4E)-2-amino-5-({[(2S,3R)-2-hydroxy-3-(1H-indol-3-yl)butanamido]methanimidoyl}amino)pent-4-enoate (MNXM1363706; metacycM:CPD-18937), C18H23N5O4, charge 0, SMILES C[C@H](C1=CNC2=C1C=CC=C2)[C@H](O)C(=O)NC(=N)N/C=C/C[C@H]([NH3+])C(=O)[O-]
- H(+) (MNXM1; mnx:PROTON), H, charge 1, SMILES [H+]
- indolmycin B (MNXM167993; metacycM:CPD-18940), C18H20N4O4, charge 0, SMILES C[C@H](C1=CNC2=C1C=CC=C2)[C-]1OC(N/C=C/C[C@H]([NH3+])C(=O)[O-])=[NH+]C1=O
- NH4(+) (MNXM729302; chebi:28938), H4N, charge 1, SMILES [H][N+]([H])([H])[H]

The same reaction in each source database:
- MetaCyc RXN-17536: (2R,4E)-2-amino-5-({[(2S,3R)-2-hydroxy-3-(1H-indol-3-yl)butanamido]methanimidoyl}amino)pent-4-enoate + H+ => indolmycin B + ammonium
